sciellin
KEGG ortholog K24424
Symbol: SCEL

## Genes in model organisms
* Homo sapiens (human): SCEL
* Rattus norvegicus (rat): Scel
